A compound

Reactions:
- Dihydrokaempferol + NADH + H+ <=> this compound + NAD+ (R13071)

This compound is 2-Hydroxy-1-(2,4,6-trihydroxyphenyl)-3-(4-hydroxyphenyl)propan-1-one.
KEGG compound C22565
